AT1G63110, GPI transamidase subunit PIG-U (Arabidopsis thaliana)
============================================================

Lipid-related gene in the LIPID MAPS Proteome Database (LMP010447). Gene ID 842615. UniProt F4I1Z0, Q8VZB3, B9DFB5.

Synonyms: F16M19.3; F16M19_3
GO process: GPI anchor biosynthetic process (IEA)
GO component: integral component of membrane (IEA)
Domains: GPI transamidase subunit PIG-U